Pathway figure: Lipid Synthesis in Protozoan Parasites: a Comparison Between Kinetoplastids and Apicomplexans
Paper: Lipid Synthesis in Protozoan Parasites: a Comparison Between Kinetoplastids and Apicomplexans. Srinivasan Ramakrishnan, et al. Prog Lipid Res. ;52(4):10.1016/j.plipres.2013.06.003. PMC3830643, Figure 3

Caption: Kinetoplastids obtain fatty acids using synthesis and import mechanisms. A, Kinetoplastid parasites replicate extracellularly in the bloodstream of the mammalian host, red blood cells are also shown (red). B, Additionally, the parasite harbors two mechanisms of fatty acid synthesis that are localized in two different organelles (redrawn in part after []). C, A FASII pathway localizes to the mitochondrion (light violet), where it is required for the synthesis of lipoic acid and palmitic acid. D, Kinetoplastid parasites also harbor an ER-localized fatty acid elongase system. Unlike all other organisms, kinetoplastid FAE is used for de novo synthesis of fatty acids. The kinetoplastid FAE uses butyrate and malonate as substrates to generate myristate/stearate and adrenate as products. Major products are highlighted in red. Mal, malonate; Ac, acetate. Other abbreviations are as in the legend of .
